Reactions and enzymes of one metabolic pathway
1. 5,10-methylenetetrahydrofolate + dUMP = dihydrofolate + dTMP
   enzyme: thymidylate synthase (EC 2.1.1.45) [Homo sapiens TYMS; Mus musculus Tyms; Saccharomyces cerevisiae S288C CDC21; Escherichia coli K-12 thyA; Arabidopsis thaliana THY-1, THY-2; Bacillus subtilis subsp. subtilis str. 168 thyA1, thyA2]
   note: natural substrates
   ids: KEGG R02101; MetaCyc THYMIDYLATESYN-RXN; SABIO-RK 88; BRENDA BR43900,BS319728
2. ATP + thiamine phosphate = ADP + thiamine diphosphate
   enzyme: thymidine kinase (EC 2.7.1.21) [Homo sapiens TK1, TK2; Mus musculus Tk1, Tk2; Escherichia coli K-12 tdk; Arabidopsis thaliana TK1A, TK1B; Bacillus subtilis subsp. subtilis str. 168 tdk]; T2-induced deoxynucleotide kinase (EC 2.7.4.12); (deoxy)nucleoside-phosphate kinase (EC 2.7.4.13); thiamine-phosphate kinase (EC 2.7.4.16) [Escherichia coli K-12 thiL; Bacillus subtilis subsp. subtilis str. 168 thiL]; adenylate kinase (EC 2.7.4.3) [Homo sapiens AK1, AK2, AK5, AK6, AK7, AK8; Mus musculus Ak1, Ak2, Ak5, Ak6, Ak7, Ak8; Saccharomyces cerevisiae S288C ADK1, FAP7; Escherichia coli K-12 adk; Arabidopsis thaliana ADK, At5g47840, ADK2, ADK1, At5g35170, At2g39270, AAK6, At3g01820; Bacillus subtilis subsp. subtilis str. 168 adk]; nucleoside-phosphate kinase (EC 2.7.4.4) [Homo sapiens AK1, AK4, AK9; Mus musculus Ak1, Ak4, Ak9]; guanylate kinase (EC 2.7.4.8) [Homo sapiens GUK1; Mus musculus Guk1; Saccharomyces cerevisiae S288C GUK1; Escherichia coli K-12 gmk; Arabidopsis thaliana GK-1, GK-2, GK3; Bacillus subtilis subsp. subtilis str. 168 gmk]; dTMP kinase (EC 2.7.4.9) [Homo sapiens DTYMK; Mus musculus Dtymk; Saccharomyces cerevisiae S288C CDC8; Escherichia coli K-12 tmk; Arabidopsis thaliana ZEU1; Bacillus subtilis subsp. subtilis str. 168 tmk]
   note: natural substrates
   ids: KEGG R00617,R02094; MetaCyc DTMPKI-RXN,THI-P-KIN-RXN; SABIO-RK 1007,14622,91; BRENDA BR47844,BR48076
3. CTP + H2O + H+/in = CDP + phosphate + H+/out
   enzyme: nucleoside-triphosphate phosphatase (EC 3.6.1.15) [Homo sapiens SMPDL3A, DDX20, ENTPD4, ENTPD7, NTPCR; Mus musculus Smpdl3a, Ddx20, Entpd4, Entpd7, Ntpcr; Bacillus subtilis subsp. subtilis str. 168 ygaC]; thiamine-triphosphatase (EC 3.6.1.28) [Homo sapiens THTPA; Mus musculus Thtpa]; adenosinetriphosphatase (EC 3.6.1.3); apyrase (EC 3.6.1.5) [Homo sapiens ENTPD1, ENTPD2, ENTPD3, ENTPD8; Mus musculus Entpd1, Entpd2, Entpd3, Entpd8; Saccharomyces cerevisiae S288C YND1; Arabidopsis thaliana APY1, APY2, APY3, APY4, APY5, APY6, APY7]; nucleoside diphosphate phosphatase (EC 3.6.1.6) [Homo sapiens CANT1, ENTPD4, ENTPD5, ENTPD6; Mus musculus Cant1, Entpd4, Entpd5, Entpd6; Bacillus subtilis subsp. subtilis str. 168 ygaC]; nucleotide diphosphatase (EC 3.6.1.9) [Homo sapiens ASMTL, ENPP1, ENPP3, NUDT15; Mus musculus Enpp1, Enpp3, Nudt15; Saccharomyces cerevisiae S288C NPP1, NPP2, YOR111W; Escherichia coli K-12 yhdE, nudI; Bacillus subtilis subsp. subtilis str. 168 maf]; ATP-independent RNA helicase (EC 3.6.1.B17); RNA helicase (EC 3.6.4.13) [Homo sapiens AQR, DDX19A, DDX19B, DDX10, DDX17, DDX18, DDX1, DDX20, DDX21, DDX23, DDX24, DDX25; Mus musculus Aqr, Ddx19a, Ddx10, Ddx17, Ddx18, Ddx1, Ddx20, Ddx21, Ddx24, Ddx25, Ddx27, Ddx28; Saccharomyces cerevisiae S288C SLH1, BRR2, DBP10, DBP1, DBP2, DBP3, HCA4, DBP5, DBP6, DBP7, DBP8, DBP9; Escherichia coli K-12 dbpA, deaD, hrpA, hrpB, rhlB, rhlE, srmB; Arabidopsis thaliana At2g47680, At3g62310, At1g27900, At3g26560, MEE29, At4g16680, At4g18465, At4g01020, At5g10370, FAS4, At2g35920, At1g48650; Bacillus subtilis subsp. subtilis str. 168 cshA, cshB, dbpA, yfmL]; chaperonin ATPase (protein-folding, protecting from aggregation, protein stabilizing) (EC 3.6.4.B10); archaeal flagellar ATPase (EC 3.6.4.B6); proteasome ATPase (EC 5.6.1.5); DNA 5'-3' helicase (EC 5.6.2.3) [Homo sapiens DDX11, DNA2, ERCC2, BRIP1, HELB, TWNK, PIF1, UPF1, SETX, IGHMBP2, ZGRF1; Mus musculus Ddx11, Dna2, Ercc2, Brip1, Helb, Twnk, Pif1, Upf1, Setx, Ighmbp2, Zgrf1; Saccharomyces cerevisiae S288C CHL1, DNA2, HCS1, PIF1, RAD3, NAM7, RRM3, SEN1; Escherichia coli K-12 dinG, dnaB, recD, traI, yoaA; Arabidopsis thaliana XPD, JHS1, UPF1, At1g30680; Bacillus subtilis subsp. subtilis str. 168 dnaC, recD2, ypvA]; DNA 3'-5' helicase (EC 5.6.2.4) [Homo sapiens ASCC3, BLM, POLQ, ERCC3, FBH1, HELQ, HFM1, MCM8, MCM9, RECQL, RECQL4, RECQL5; Mus musculus Ascc3, Blm, Ercc3, Fbh1, Helq, Hfm1, Mcm8, Mcm9, Recql, Recql4, Recql5, Wrn; Saccharomyces cerevisiae S288C HFM1, HMI1, HRQ1, MPH1, SSL2, SGS1, SRS2; Escherichia coli K-12 helD, lhr, priA, recB, recG, recQ, rep, uvrD; Arabidopsis thaliana MCM8, MCM9, MER3, RECG1, RECQL2, RECQL1, RECQL3, RECQL4A, RECQL4B, RECQL5, RECQSIM, SRS2; Bacillus subtilis subsp. subtilis str. 168 addA, mrfA, pcrA, priA, recG, recQ, recS, yjcD]; H+-transporting two-sector ATPase (EC 7.1.2.2) [Homo sapiens ATP5F1B, ATP6V1A; Mus musculus Atp5f1b, Atp6v1a; Saccharomyces cerevisiae S288C ATP2, VMA1; Escherichia coli K-12 atpA, atpD, fliI; Arabidopsis thaliana atpA, At5g08670, At5g08690, At5g08680, atpB, VHA-A, YMF19; Bacillus subtilis subsp. subtilis str. 168 atpA, atpD, fliI]; ABC-type xenobiotic transporter (EC 7.6.2.2) [Homo sapiens ABCA3, ABCB5, ABCG2, ABCB1, ABCC1, ABCC2, ABCC3, ABCC4, ABCC5, ABCC10, ABCC11, RALBP1; Mus musculus Abca3, Abcb5, Abcg2, Abcb1a, Abcb1b, Abcc1, Abcc2, Abcc3, Abcc4, Abcc5, Abcc10, Ralbp1; Escherichia coli K-12 mdlA, mdlB; Arabidopsis thaliana ABCC10, ABCC11, ABCC12, ABCC13, ABCC14, ABCC15, ABCC1, ABCC2, ABCC3, ABCC4, ABCC5, ABCC6]; acid phosphatase (EC 3.1.3.2) [Homo sapiens ACP7, ACP5, ACP1, ACP2, ACP3; Mus musculus Acp7, Acp5, Acp1, Acp2, Acp3; Saccharomyces cerevisiae S288C PHO3, PHO5, PHO11, PHO12, DIA3, LTP1; Escherichia coli K-12 aphA; Arabidopsis thaliana PAP10, PAP11, PAP12, PAP13, PAP15, PAP17, PAP18, PAP19, PAP20, PAP21, PAP22, PAP23]; 5'-nucleotidase (EC 3.1.3.5) [Homo sapiens NT5C1A, NT5C1B, NT5C3A, NT5C3B, NT5C2, NT5E, ACP3; Mus musculus Nt5c1a, Nt5c1b, Nt5c3a, Nt5c3b, Nt5c2, Nt5e, Acp3; Saccharomyces cerevisiae S288C SMN1; Escherichia coli K-12 nagD, surE, ushA, yjjG, yrfG; Bacillus subtilis subsp. subtilis str. 168 yfkN, suhB, yutF]; 3-phytase (EC 3.1.3.8) [Bacillus subtilis subsp. subtilis str. 168 phy]; 2',3'-cyclic-nucleotide 2'-phosphodiesterase (EC 3.1.4.16) [Escherichia coli K-12 cpdB; Bacillus subtilis subsp. subtilis str. 168 yfkN, ymdB]; 2',3'-cyclic-nucleotide 3'-phosphodiesterase (EC 3.1.4.37) [Homo sapiens CNP; Mus musculus Cnp; Saccharomyces cerevisiae S288C CPD1; Arabidopsis thaliana At4g18930]
   note: natural substrates
   ids: KEGG R00569; MetaCyc RXN-12195; SABIO-RK 209; BRENDA BS141413
4. CDP + reduced thioredoxin = dCDP + oxidized thioredoxin + H2O
   enzyme: ribonucleoside-diphosphate reductase (EC 1.17.4.1) [Homo sapiens RRM1, RRM2B, RRM2; Mus musculus Rrm1, Rrm2b, Rrm2; Saccharomyces cerevisiae S288C RNR1, RNR2, RNR3, RNR4; Escherichia coli K-12 nrdA, nrdB, nrdE, nrdF; Arabidopsis thaliana RNR2B, RNR1, RNR2A, TSO2; Bacillus subtilis subsp. subtilis str. 168 nrdEB, nrdE, nrdF, yosP]; ribonucleoside-triphosphate reductase (thioredoxin) (EC 1.17.4.2)
   note: natural substrates
   ids: KEGG R02024; MetaCyc CDPREDUCT-RXN; SABIO-RK 240; BRENDA BS287792
5. ATP + dTDP = ADP + dTTP
   enzyme: nucleoside-diphosphate kinase (EC 2.7.4.6) [Homo sapiens CMPK2, AK1, AK4, AK5, AK7, AK8, AK9, CMPK1, NME6, NME1, NME2, NME3; Mus musculus Cmpk2, Ak1, Ak4, Ak5, Ak7, Ak8, Ak9, Cmpk1, Nme6, Nme1, Nme2, Nme3; Saccharomyces cerevisiae S288C YNK1; Escherichia coli K-12 ndk; Arabidopsis thaliana NDK1, NDPK2, NDPK3, NDK4, At1g17410; Bacillus subtilis subsp. subtilis str. 168 ndk]
   note: natural substrates
   ids: KEGG R02093; MetaCyc DTDPKIN-RXN; SABIO-RK 423; BRENDA BS358250
6. ATP + dCDP = ADP + dCTP
   enzyme: nucleoside-diphosphate kinase (EC 2.7.4.6) [Homo sapiens CMPK2, AK1, AK4, AK5, AK7, AK8, AK9, CMPK1, NME6, NME1, NME2, NME3; Mus musculus Cmpk2, Ak1, Ak4, Ak5, Ak7, Ak8, Ak9, Cmpk1, Nme6, Nme1, Nme2, Nme3; Saccharomyces cerevisiae S288C YNK1; Escherichia coli K-12 ndk; Arabidopsis thaliana NDK1, NDPK2, NDPK3, NDK4, At1g17410; Bacillus subtilis subsp. subtilis str. 168 ndk]
   note: natural substrates
   ids: KEGG R02326; MetaCyc DCDPKIN-RXN; SABIO-RK 422; BRENDA BS358245
7. dCDP + H2O = dCMP + phosphate
   enzyme: dCTP diphosphatase (EC 3.6.1.12) [Homo sapiens DCTPP1; Mus musculus Dctpp1; Escherichia coli K-12 nudI]; nucleoside-triphosphate phosphatase (EC 3.6.1.15) [Homo sapiens SMPDL3A, DDX20, ENTPD4, ENTPD7, NTPCR; Mus musculus Smpdl3a, Ddx20, Entpd4, Entpd7, Ntpcr; Bacillus subtilis subsp. subtilis str. 168 ygaC]; 8-oxo-dGTP diphosphatase (EC 3.6.1.55) [Escherichia coli K-12 mutT; Arabidopsis thaliana NUDT1; Bacillus subtilis subsp. subtilis str. 168 mutT, ytkD]; nucleoside diphosphate phosphatase (EC 3.6.1.6) [Homo sapiens CANT1, ENTPD4, ENTPD5, ENTPD6; Mus musculus Cant1, Entpd4, Entpd5, Entpd6; Bacillus subtilis subsp. subtilis str. 168 ygaC]; nucleotide diphosphatase (EC 3.6.1.9) [Homo sapiens ASMTL, ENPP1, ENPP3, NUDT15; Mus musculus Enpp1, Enpp3, Nudt15; Saccharomyces cerevisiae S288C NPP1, NPP2, YOR111W; Escherichia coli K-12 yhdE, nudI; Bacillus subtilis subsp. subtilis str. 168 maf]
   note: natural substrates
   ids: KEGG R01667; MetaCyc RXN-14187; SABIO-RK 482; BRENDA BS384570
8. dCMP + H2O = dUMP + NH3
   enzyme: dCMP deaminase (EC 3.5.4.12) [Homo sapiens DCTD; Mus musculus Dctd; Saccharomyces cerevisiae S288C DCD1]
   note: natural substrates
   ids: KEGG R01663; MetaCyc DCMP-DEAMINASE-RXN; SABIO-RK 363; BRENDA BR29523
Gene names in square brackets are Swiss-Prot proteins with that EC number.

Pathway: pyrimidine deoxyribonucleotides biosynthesis from CTP (MetaCyc pathway; reactions matched in BKMS-react)